Relations of Homo sapiens ZC3H7A in Comparative Toxicogenomics Database, through Pathway Commons
Gene-to-gene relations here were derived automatically, often by joining two papers through a shared chemical. They need not mean that one gene acts on the other.

ZC3H7A has its state changed by ABCB1 [PMID 25728017, 28903495]; ALAD [PMID 16341691, 19515364, 20510440, 28903495, 30025905, 30081045]; ALDH2 [PMID 28212632, 28903495]; AQP7 [PMID 11972053, 32406909]; AQP9 [PMID 11972053, 19341753, 32406909]; AS3MT [PMID 28537708, 32406909]; BACH1 [PMID 28903495, 36096218]; CTSL [PMID 23968587, 32406909]; CYP2A6 [PMID 23825647]; GCLM [PMID 25728017, 28903495]; GSTO1 [PMID 16930657, 32406909]; GSTT1 [PMID 25728017, 28903495]; HECTD4 [PMID 28212632, 28903495]; MT2A [PMID 22005883, 28903495]; MYL2 [PMID 28212632, 28903495]; PNP [PMID 12928150, 19248796, 32406909]; SLC11A2 [PMID 25483413, 28903495]; SLC4A7 [PMID 17687451, 28903495]; SLCO1B1 [PMID 16479312, 32406909]; STIM1 [PMID 24953315, 28903495]; TRPC1 [PMID 24953315, 28903495]; VDR [PMID 19515364, 20692022, 23433214, 28903495].
ZC3H7A is affected by FR900359 [PMID 37730182]; N(alpha)-methyl-L-tryptophan [PMID 31054353]; Nicotine [PMID 23825647]; acrolein [PMID 32699268]; aflatoxin B1 [PMID 27153756]; alpha-pinene [PMID 32699268]; arsenite(3-) [PMID 32406909]; benzo[a]pyrene [PMID 27901495]; benzo[a]pyrene diol epoxide I [PMID 20018196]; caffeine [PMID 35688186]; cyclosporin A [PMID 25562108]; doxorubicin [PMID 29803840]; ethyl methanesulfonate [PMID 23649840]; formaldehyde [PMID 23649840]; lead(0) [PMID 28903495, 37386098]; methyl methanesulfonate [PMID 23649840]; ozone [PMID 32699268]; quercetin [PMID 21632981]; ribonucleotide; sodium arsenite [PMID 30528433]; torcetrapib [PMID 23228038]; trichostatin A [PMID 28542535]; tunicamycin [PMID 22378314]; valproic acid [PMID 25979313, 28001369]; volatile organic compound [PMID 32699268].
ZC3H7A is in a complex with G3BP1.